Reaction catalysed:
- chorismate + 2 L-glutamine + H2O = 4-amino-4-deoxychorismate + 2 L-glutamate + NH4(+)
Rhea reactions: chorismate + 2 L-glutamine + H2O = 4-amino-4-deoxychorismate + 2 L-glutamate + NH4(+) (RHEA:69528)

This is EC 2.6.1.123, 4-amino-4-deoxychorismate synthase (2-amino-4-deoxychorismate-forming).
Other names: ADCS; ADC synthase
Class: Transferases (EC 2.-.-.-) > Transferring nitrogenous groups (EC 2.6.-.-) > Transaminases (EC 2.6.1.-)
Comments:
- The enzyme, characterized from the bacterium Bacillus subtilis, is a heterodimer.
- The PabA subunit acts successively on two molecules of L-glutamine, hydrolyzing each to L-glutamate and ammonia (cf. EC 3.5.1.2, glutaminase).
- The ammonia molecules are channeled to the active site of PabB, which catalyzes the formation of 4-amino-4-deoxychorismate from chorismate in two steps, via the intermediate 2-amino-4-deoxychorismate. cf. EC 2.6.1.85.
